Possible Homo sapiens genes, matched automatically to the figure's text: SLC44A4, TRBV20OR9-2, TRA, TRB, TRD, TRG, PDCD1, RPL17, SNCA, SPATA2, CD274, HLA-C, CD80

Caption: Immune checkpoint pathway PDL1: Programmed Death-Ligand 1; CTL-4: Cytotoxic T Lymphocyte Antigen 4; CD80: Cluster of Differentiation 80; MHC: Major Histocompatibility Complex; TCR: T Cell Receptor; PD1: Programmed Death 1 (Created by Biorender.com, accessed on 1 December 2020).
Paper: Peripheral Nervous System Involvement in Non-Primary Pediatric Cancer: From Neurotoxicity to Possible Etiologies. Stefano Pro, et al. J Clin Med. 2021 Jul;10(14):3016. PMC8303855, F2
Pathway figure: Peripheral Nervous System Involvement in Non-Primary Pediatric Cancer: From Neurotoxicity to Possible Etiologies
